Left side:
- (24S)-7alpha-dihydroxycholesterol [(24S)-7α,24-dihydroxycholesterol]: CHEBI:37640; formula C27H46O3, charge 0; SMILES CC(C)[C@@H](O)CC[C@@H](C)[C@H]1CC[C@H]2[C@@H]3[C@H](O)C=C4C[C@@H](O)CC[C@]4(C)[C@H]3CC[C@]12C
- NAD(+) [NAD(1−)]: CHEBI:57540; formula C21H26N7O14P2, charge -1; SMILES NC(=O)c1ccc[n+]([C@@H]2O[C@H](COP(=O)([O-])OP(=O)([O-])OC[C@H]3O[C@@H](n4cnc5c(N)ncnc54)[C@H](O)[C@@H]3O)[C@@H](O)[C@H]2O)c1
Right side:
- (24S)-7alpha,24-dihydroxycholest-4-en-3-one [(24S)-7α,24-dihydroxycholest-4-en-3-one]: CHEBI:63838; formula C27H44O3, charge 0; SMILES CC(C)[C@@H](O)CC[C@@H](C)[C@H]1CC[C@H]2[C@@H]3[C@H](O)CC4=CC(=O)CC[C@]4(C)[C@H]3CC[C@]12C
- NADH [NADH(2−)]: CHEBI:57945; formula C21H27N7O14P2, charge -2; SMILES NC(=O)C1=CN([C@@H]2O[C@H](COP(=O)([O-])OP(=O)([O-])OC[C@H]3O[C@@H](n4cnc5c(N)ncnc54)[C@H](O)[C@@H]3O)[C@@H](O)[C@H]2O)C=CC1
- H(+) [hydron]: CHEBI:15378; formula H, charge 1; SMILES [H+]
Reaction SMILES (left to right): [H][C@]12CC[C@@]3(C)[C@@]([H])(CC[C@]3([H])[C@H](C)CC[C@H](O)C(C)C)[C@]1([H])[C@H](O)/C=C1/C[C@@H](O)CC[C@@]12C.NC(=O)C1=CC=C[N+]([C@@H]2O[C@H](COP(=O)([O-])OP(=O)([O-])OC[C@H]3O[C@@H](N4C=NC5=C4N=CN=C5N)[C@H](O)[C@@H]3O)[C@@H](O)[C@H]2O)=C1>>[H][C@]12CC[C@@]3(C)[C@@]([H])(CC[C@]3([H])[C@H](C)CC[C@H](O)C(C)C)[C@]1([H])[C@H](O)C/C1=C/C(=O)CC[C@@]12C.NC(=O)C1=CN([C@@H]2O[C@H](COP(=O)([O-])OP(=O)([O-])OC[C@H]3O[C@@H](N4C=NC5=C4N=CN=C5N)[C@H](O)[C@@H]3O)[C@@H](O)[C@H]2O)C=CC1.[H+]
Status: approved, chemically balanced.

Enzymes curated in Swiss-Prot (3 proteins, 3 organisms):
- Homo sapiens (Human): HSD3B7, 3 beta-hydroxysteroid dehydrogenase type 7 (Q9H2F3; physiological direction left-to-right; experimental; PMID:11067870)
- Mus musculus (Mouse): Hsd3b7, 3 beta-hydroxysteroid dehydrogenase type 7 (Q9EQC1; physiological direction left-to-right; experimental; PMID:11067870)
- Rattus norvegicus (Rat): Hsd3b7, 3 beta-hydroxysteroid dehydrogenase type 7 (O35048; physiological direction left-to-right; by similarity)

Literature: PMID:11067870

These participants make up RHEA:47200: (24S)-7alpha-dihydroxycholesterol + NAD(+) = (24S)-7alpha,24-dihydroxycholest-4-en-3-one + NADH + H(+)
Cross-references: Reactome R-HSA-193789.3
